FMN biosynthesis in Hyperthermus butylicus (strain DSM 5456 / JCM 9403 / PLM1-5)

Class: Cofactor biosynthesis

Sub-pathway: FMN from riboflavin (CTP route)
Step 1 of 1: Riboflavin kinase, gene ribK (Hbut_0506), UniProt A2BK57, EC 2.7.1.161
  riboflavin + CTP = CDP + FMN + H(+) [RHEA:25021]
  Cofactors: Mg(2+)
  Function: Catalyzes the CTP-dependent phosphorylation of riboflavin (vitamin B2) to form flavin mononucleotide (FMN).
  Evidence for the pathway: by sequence model
